A lipid-related gene of Saccharomyces cerevisiae S288c (LIPID MAPS Proteome Database).

EC Number: 2.5.1.60
Catalytic Activity: Geranylgeranyl diphosphate + protein-cysteine = S-geranylgeranyl-protein + diphosphate.
Function: Catalyzes the transfer of a geranyl-geranyl moiety from geranyl-geranyl pyrophosphate to proteins having the C-terminal -XCC or -XCXC, where both cysteines may become modified. Acts on YPT1 and SEC4.
Similarity: Belongs to the protein prenyltransferase subunit alpha family. {ECO:0000305}.
Similarity: Contains 5 PFTA repeats. {ECO:0000255 PROSITE- ProRule:PRU00488}.
Subunit: Heterodimer of an alpha and a beta subunit.
GO function: Rab geranylgeranyltransferase activity (IDA); Rab GTPase binding (ISS)
GO process: ER to Golgi vesicle-mediated transport (IMP); protein geranylgeranylation (IDA); protein targeting to membrane (IMP)
GO component: Rab-protein geranylgeranyltransferase complex (IDA)
Domains: Protein prenyltransferase, alpha subunit

The entry described above is BET4, Bet4p (Saccharomyces cerevisiae S288c).